# Prkd1, protein kinase D1 (Mus musculus)

Lipid-related gene in the LIPID MAPS Proteome Database (LMP001491). Gene ID 18760. UniProt Q62101.

Synonyms: PKD; PKD1; Pkcm; Prkcm
Alternate names: serine/threonine-protein kinase D1; nPKC-D1; nPKC-mu; protein kinase D; protein kinase C, mu; protein kinase C mu type
Map Location: 12 12 C1
EC Number: 2.7.11.13
Catalytic Activity: ATP + a protein = ADP + a phosphoprotein.
Cofactor: Name=Mg(2+); Xref=ChEBI:CHEBI:18420;
Enzyme Regulation: Activated by DAG and phorbol esters. Phorbol- ester/DAG-type domain 1 binds DAG with high affinity and appears to play the dominant role in mediating translocation to the cell membrane and trans-Golgi network. Phorbol-ester/DAG-type domain 2 binds phorbol ester with higher affinity. Autophosphorylation of Ser-748 and phosphorylation of Ser-744 by PKC relieves auto- inhibition by the PH domain. Phosphorylation on Tyr-469 by the SRC-ABL1 pathway in response to oxidative stress, is also required for activation. Activated by DAPK1 under oxidative stress (By similarity). {ECO:0000250}.
Function: Serine/threonine-protein kinase that converts transient diacylglycerol (DAG) signals into prolonged physiological effects downstream of PKC, and is involved in the regulation of MAPK8/JNK1 and Ras signaling, Golgi membrane integrity and trafficking, cell survival through NF-kappa-B activation, cell migration, cell differentiation by mediating HDAC7 nuclear export, cell proliferation via MAPK1/3 (ERK1/2) signaling, and plays a role in cardiac hypertrophy, VEGFA-induced angiogenesis, genotoxic-induced apoptosis and flagellin-stimulated inflammatory response. Phosphorylates the epidermal growth factor receptor (EGFR) on dual threonine residues, which leads to the suppression of epidermal growth factor (EGF)-induced MAPK8/JNK1 activation and subsequent JUN phosphorylation. Phosphorylates RIN1, inducing RIN1 binding to 14-3-3 proteins YWHAB, YWHAE and YWHAZ and increased competition with RAF1 for binding to GTP-bound form of Ras proteins (NRAS, HRAS and KRAS). Acts downstream of the heterotrimeric G-protein beta/gamma-subunit complex to maintain the structural integrity of the Golgi membranes, and is required for protein transport along the secretory pathway. In the trans-Golgi network (TGN), regulates the fission of transport vesicles that are on their way to the plasma membrane. May act by activating the lipid kinase phosphatidylinositol 4-kinase beta (PI4KB) at the TGN for the local synthesis of phosphorylated inositol lipids, which induces a sequential production of DAG, phosphatidic acid (PA) and lyso-PA (LPA) that are necessary for membrane fission and generation of specific transport carriers to the cell surface. Under oxidative stress, is phosphorylated at Tyr-469 via SRC-ABL1 and contributes to cell survival by activating IKK complex and subsequent nuclear translocation and activation of NFKB1. Involved in cell migration by regulating integrin alpha-5/beta-3 recycling and promoting its recruitment in newly forming focal adhesion. In osteoblast differentiation, mediates the bone morphogenic protein 2 (BMP2)- induced nuclear export of HDAC7, which results in the inhibition of HDAC7 transcriptional repression of RUNX2. In neurons, plays an important role in neuronal polarity by regulating the biogenesis of TGN-derived dendritic vesicles, and is involved in the maintenance of dendritic arborization and Golgi structure in hippocampal cells. May potentiate mitogenesis induced by the neuropeptide bombesin or vasopressin by mediating an increase in the duration of MAPK1/3 (ERK1/2) signaling, which leads to accumulation of immediate-early gene products including FOS that stimulate cell cycle progression. Plays an important role in the proliferative response induced by low calcium in keratinocytes, through sustained activation of MAPK1/3 (ERK1/2) pathway. Downstream of novel PKC signaling, plays a role in cardiac hypertrophy by phosphorylating HDAC5, which in turn triggers XPO1/CRM1-dependent nuclear export of HDAC5, MEF2A transcriptional activation and induction of downstream target genes that promote myocyte hypertrophy and pathological cardiac remodeling. Mediates cardiac troponin I (TNNI3) phosphorylation at the PKA sites, which results in reduced myofilament calcium sensitivity, and accelerated crossbridge cycling kinetics. The PRKD1-HDAC5 pathway is also involved in angiogenesis by mediating VEGFA-induced specific subset of gene expression, cell migration, and tube formation. In response to VEGFA, is necessary and required for HDAC7 phosphorylation which induces HDAC7 nuclear export and endothelial cell proliferation and migration. During apoptosis induced by cytarabine and other genotoxic agents, PRKD1 is cleaved by caspase-3 at Asp-378, resulting in activation of its kinase function and increased sensitivity of cells to the cytotoxic effects of genotoxic agents. In epithelial cells, is required for transducing flagellin-stimulated inflammatory responses by binding and phosphorylating TLR5, which contributes to MAPK14/p38 activation and production of inflammatory cytokines. May play a role in inflammatory response by mediating activation of NF-kappa- B. May be involved in pain transmission by directly modulating TRPV1 receptor. {ECO:0000269 PubMed:11239398, ECO:0000269 PubMed:11784866, ECO:0000269 PubMed:12407104, ECO:0000269 PubMed:14963034, ECO:0000269 PubMed:15192707, ECO:0000269 PubMed:19029091, ECO:0000269 PubMed:20463010}.
Ptm: Phosphorylated at Ser-403 and Ser-407 by MAPK13 during regulation of insulin secretion in pancreatic beta cells. Phosphorylated by DAPK1. Phosphorylated by ABL at Tyr-469, which primes the kinase in response to oxidative stress, and promotes a second step activating phosphorylation at Ser-744/Ser-748 by PKRD (By similarity). {ECO:0000250}.
Similarity: Belongs to the protein kinase superfamily. CAMK Ser/Thr protein kinase family. PKD subfamily. {ECO:0000305}.
Similarity: Contains 1 PH domain. {ECO:0000255 PROSITE- ProRule:PRU00145}.
Similarity: Contains 1 protein kinase domain. {ECO:0000255 PROSITE-ProRule:PRU00159}.
Similarity: Contains 2 phorbol-ester/DAG-type zinc fingers. {ECO:0000255 PROSITE-ProRule:PRU00226}.
Subcellular Location: Cytoplasm {ECO:0000250}. Cell membrane {ECO:0000250}. Golgi apparatus, trans-Golgi network {ECO:0000269 PubMed:11239398}. Note=Translocation to the cell membrane is required for kinase activation. {ECO:0000250}.
Subunit: Interacts (via N-terminus) with ADAP1/CENTA1. Interacts with MAPK13 and SRC (By similarity). Interacts with DAPK1 in an oxidative stress-regulated manner (By similarity). {ECO:0000250}.
KEGG pathways: Rap1 signaling pathway
GO function: ATP binding (IEA); metal ion binding (IEA); protein kinase C activity (IEA)
GO process: angiogenesis (IEA); apoptotic process (IEA); cellular response to oxidative stress (ISS); cellular response to vascular endothelial growth factor stimulus (ISS); Golgi organization (ISS); Golgi vesicle transport (IMP); inflammatory response (IEA); innate immune response (IEA); intracellular signal transduction (IEA); negative regulation of cell death (ISS); peptidyl-serine phosphorylation (IEA); positive regulation of angiogenesis (ISS); positive regulation of blood vessel endothelial cell migration (IEA); positive regulation of CREB transcription factor activity (IEA); positive regulation of endothelial cell chemotaxis by VEGF-activated vascular endothelial growth factor receptor signaling pathway (IEA); positive regulation of endothelial cell migration (ISS); positive regulation of endothelial cell proliferation (IEA); positive regulation of histone deacetylase activity (IEA); positive regulation of I-kappaB kinase/NF-kappaB signaling (ISS); positive regulation of neuron projection development (ISS); positive regulation of NF-kappaB transcription factor activity (ISS); positive regulation of osteoblast differentiation (IMP); positive regulation of peptidyl-serine phosphorylation (IEA); positive regulation of transcription from RNA polymerase II promoter (IEA); regulation of keratinocyte proliferation (IMP)
GO component: cell-cell junction (IDA); cell cortex (IDA); cytoplasm (IDA); cytosol (IDA); nucleus (IDA); plasma membrane (IDA); trans-Golgi network (IDA)
Domains: Diacylglycerol/phorbol-ester binding; Pleckstrin homology domain; Pleckstrin homology-like domain; Protein kinase C-like, phorbol ester/diacylglycerol-binding domain; Protein kinase domain; Protein kinase, ATP binding site; Protein kinase-like domain; Protein_Kinase_C_mu-related; Serine/threonine-protein kinase, active site; Serine/threonine/dual specificity protein kinase, catalytic domain